MNXR202163: reaction in the MetaNetX namespace

Reaction: octadecanoyl-CoA + 2-(9Z,12Z-octadecadienoyl)-sn-glycero-3-phosphocholine = 1-octadecanoyl-2-(9Z,12Z)-octadecadienoyl-sn-glycero-3-phosphocholine + CoA
Mass and charge balanced.

The same reaction in each source database:
- Rhea 74803: 2-(9Z,12Z-octadecadienoyl)-sn-glycero-3-phosphocholine + octadecanoyl-CoA = 1-octadecanoyl-2-(9Z,12Z)-octadecadienoyl-sn-glycero-3-phosphocholine + CoA
